Fosfomycin biosynthesis: steps and enzymes across species

Class: Antibiotic biosynthesis. Curated in 3 organisms.

Members:
- Cytidylyl-2-hydroxypropylphosphonate hydrolase (EC 3.6.1.-), 2 proteins: cytidine 5'-({hydroxy[(S)-2-hydroxypropyl]phosphonoyl}phosphate) + H2O = (S)-2-hydroxypropylphosphonate + CMP + H(+)
- (S)-2-hydroxypropylphosphonic acid epoxidase (EC 1.11.1.23), 2 proteins: (S)-2-hydroxypropylphosphonate + H2O2 = (1R,2S)-epoxypropylphosphonate + 2 H2O
- Fosfomycin biosynthesis bifunctional protein Fom1 (EC 2.7.7.104, 5.4.2.9), 1 protein: 2-hydroxyethylphosphonate + CTP = cytidine 5'-{[hydroxy(2-hydroxyethyl)phosphonoyl]phosphate} + diphosphate; phosphoenolpyruvate + H(+) = 3-phosphonopyruvate
- Cytidylyl-2-hydroxyethylphosphonate methyltransferase (EC 2.1.1.308), 1 protein: cytidine 5'-{[hydroxy(2-hydroxyethyl)phosphonoyl]phosphate} + AH2 + 2 S-adenosyl-L-methionine = cytidine 5'-({hydroxy[(S)-2-hydroxypropyl]phosphonoyl}phosphate) + 5'-deoxyadenosine + L-methionine + A + S-adenosyl-L-homocysteine + 2 H(+)
